arsenite
organism not stated, Comparative Toxicogenomics Database, MeSH C015001

Arsenite results in increased phosphorylation of protein:
- DUSP8 (PMID 23159405)
- EIF2S1 (PMID 9545260)

Arsenite results in increased expression of:
- ATF5 (PMID 28861715)

Arsenite results in increased activity of protein:
- CASP3 (PMID 9766529)

Arsenite results in decreased activity of protein:
- CAT (PMID 22040890)

Arsenite results in increased degradation of protein:
- PARP1 (PMID 9766529)

Interactions in context:
- ABCC2 protein results in increased transport of arsenite (PMID 17467962)
- arsenite affects the reaction [DUSP8 protein binds to MAPK8 protein] (PMID 23159405)
- arsenite inhibits the reaction [DUSP8 protein binds to MAPK9 protein] (PMID 23159405)
- arsenite promotes the reaction [DUSP8 protein binds to MAPK10 protein] (PMID 23159405)
- arsenite promotes the reaction [DUSP8 protein binds to MAPK8IP3 protein] (PMID 23159405)
- arsenite promotes the reaction [PRKRA results in increased activity of EIF2AK2 protein] (PMID 25554729)
- GAPDH protein results in increased chemical synthesis of arsenite (PMID 19248796)
- HMOX1 protein results in decreased susceptibility to arsenite (PMID 22688006)
- PNP protein results in increased chemical synthesis of arsenite (PMID 19248796)
- PYGM protein results in increased chemical synthesis of arsenite (PMID 19248796)
- [sodium arsenite results in increased abundance of arsenite] inhibits the reaction [Zinc binds to ZRANB2 protein modified form] (PMID 32274925)
- [sodium arsenite results in increased abundance of arsenite] which binds to and affects the folding of ZRANB2 protein modified form (PMID 32274925)
- Zinc inhibits the reaction [[sodium arsenite results in increased abundance of arsenite] which binds to ZRANB2 protein modified form] (PMID 32274925)
- Zinc promotes the reaction [[sodium arsenite results in increased abundance of arsenite] which affects the folding of ZRANB2 protein modified form] (PMID 32274925)
